Reaction: (7Z)-hexadecenoyl-CoA (MNXM1101255) + (R)-carnitine (MNXM1105737) = CoA (MNXM727276) + (2E)-hexadecenoylcarnitine (MNXM9167)
Mass and charge balanced.
Compounds:
- (7Z)-hexadecenoyl-CoA (MNXM1101255; chebi:87698), C37H60N7O17P3S, charge -4, SMILES CCCCCCCC/C=C\CCCCCC(=O)SCCNC(=O)CCNC(=O)[C@H](O)C(C)(C)COP(=O)([O-])OP(=O)([O-])OC[C@H]1O[C@@H](N2C=NC3=C2N=CN=C3N)[C@H](O)[C@@H]1OP(=O)([O-])[O-]
- (R)-carnitine (MNXM1105737; chebi:16347), C7H15NO3, charge 0, SMILES C[N+](C)(C)C[C@H](O)CC(=O)[O-]
- CoA (MNXM727276; chebi:57287), C21H32N7O16P3S, charge -4, SMILES CC(C)(COP(=O)([O-])OP(=O)([O-])OC[C@H]1O[C@@H](N2C=NC3=C2N=CN=C3N)[C@H](O)[C@@H]1OP(=O)([O-])[O-])[C@@H](O)C(=O)NCCC(=O)NCCS
- (2E)-hexadecenoylcarnitine (MNXM9167; chebi:86031), C23H43NO4, charge 0, SMILES CCCCCCCCCCCCC/C=C/C(=O)OC(CC(=O)[O-])C[N+](C)(C)C

The same reaction in each source database:
- BiGG: Coenzyme A + Trans-Hexadec-2-enoyl carnitine = L-Carnitine + 7Z-Hexadecenoyl Coenzyme A

Names: Carnitine O-Palmitoyltransferase; Carnitine O-Acetyltransferase

Source identifiers: BiGG HMR_2633, BiGG HMR_2635
MetaNetX MNXR158547
